SynGO synapse annotation of Wwc1
Organism: Rattus norvegicus
Type: Gene Ontology causal activity model
Rationale: "The KIBRA/WWC1 signal in dendrites was in close apposition with the presynaptic marker Bassoon and co-localized partially with the postsynaptic protein ProSAP2/Shank3, suggesting a postsynaptic localization of KIBRA" in primary cultures of rat hippocampal neurons at 17DIV (legend to Fig. 4). Moreover Fig. 4B documents the enrichment of Kibra immunoreactivity in postsynaptic density biochemical fractions prepared from adult rat brain.. Experimental description: "Cell culture experiments of rat hippocampal primary neurons (embryonic days-18-21; E18-21) were performed..." (p. 1166) AND "... biochemical purification experiments revealed that KIBRA is a component of the PSD in rat brain." (p. 1166). antibody; "KIBRA antibodies were generated by the immunization of rabbits with a gluthation-S-transferase (GST) fusion protein containing amino acids 661-796 of human KIBRA. Polyclonal KIBRA antiserum was purified by affinity chromatography and was tested for specificity as described elsewhere (Duning et al., 2008)."

Annotated activities:
1. activity of Wwc1 [cell fractionation, cell-based assay, immunodetection assay, microscopy, qualitative western immunoblotting: PMID 18672031]
   occurs in: postsynaptic density, intracellular component (part of hippocampal formation) [PMID 18672031]

Gene products: Wwc1